An enzyme class
Reactions measured:
- H2O + Poly[(R)-3-hydroxybutanoate]n <-> Poly[(R)-3-hydroxybutanoate]n-x + Poly[(R)-3-hydroxybutanoate]x
- H2O + (R)-3-((R)-3-Hydroxybutanoyloxy)butanoate <-> 2 (R)-3-Hydroxybutanoate

EC 3.1.1.75, poly(3-hydroxybutyrate) depolymerase (SABIO-RK enzyme)
Other names: poly[(R)-3-hydroxybutanoate] hydrolase; PHB depolymerase; poly(3HB) depolymerase; poly[(R)-hydroxyalkanoic acid] depolymerase; poly(HA) depolymerase; poly(HASCL) depolymerase; poly[(R)-3-hydroxybutyrate] hydrolase
Class: Hydrolases > Acting on ester bonds > Carboxylic ester hydrolases